Diethylnitrosamine (part 17 of 18)
Rattus norvegicus, Comparative Toxicogenomics Database, MeSH D004052

- [Methionine co-treated with Sorafenib] inhibits the reaction [Diethylnitrosamine results in increased cell growth], in Liver (PMID 38367245)
- [bisphenol A co-treated with Diethylhexyl Phthalate] promotes the reaction [Diethylnitrosamine results in increased cell population proliferation], in Lung, Epithelial Cells (PMID 36608567)
- bisphenol A promotes the reaction [Diethylhexyl Phthalate promotes the reaction [Diethylnitrosamine results in increased cell population proliferation]], in Lung, Epithelial Cells (PMID 36608567)
- bisphenol A promotes the reaction [Diethylnitrosamine results in increased cell population proliferation], in Lung, Epithelial Cells (PMID 36608567)
- Diethylhexyl Phthalate promotes the reaction [Diethylnitrosamine results in increased cell population proliferation], in Lung, Epithelial Cells (PMID 36608567)
- [Diethylnitrosamine co-treated with Phenobarbital] results in increased cell population proliferation, in Liver (PMID 28414157)
- Diethylnitrosamine results in increased cell population proliferation, in Liver (PMID 38367245)
- Diethylnitrosamine results in increased cell population proliferation, in Lung, Epithelial Cells (PMID 36608567)
- myrrh resin analog inhibits the reaction [[Diethylnitrosamine co-treated with Phenobarbital] results in increased cell population proliferation], in Liver (PMID 28414157)
- Plant Extracts inhibits the reaction [[Diethylnitrosamine co-treated with Phenobarbital] results in increased cell population proliferation], in Liver (PMID 28414157)
- [Diethylnitrosamine co-treated with Phenobarbital] results in increased cellular response to DNA damage stimulus, in Liver (PMID 27048571)
- Diethylnitrosamine results in increased cellular senescence, in Hepatocytes (PMID 26589970)
- Diethylnitrosamine results in increased cholesterol biosynthetic process, in Serum (PMID 28804948, 31129132)
- Fluorouracil inhibits the reaction [Diethylnitrosamine results in increased cholesterol biosynthetic process], in Serum (PMID 31129132)
- Plant Extracts inhibits the reaction [Diethylnitrosamine results in increased cholesterol biosynthetic process], in Serum (PMID 28804948)
- zolmitriptan inhibits the reaction [Diethylnitrosamine results in increased cholesterol biosynthetic process], in Serum (PMID 31129132)
- Dahuang Zhechong pill inhibits the reaction [Diethylnitrosamine results in increased collagen fibril organization], in Liver (PMID 36731809)
- Diethylnitrosamine results in increased collagen fibril organization, in Liver (PMID 36731809)
- Diethylnitrosamine results in increased creatine biosynthetic process, in Serum (PMID 30920066)
- [Diethylnitrosamine co-treated with Carbon Tetrachloride] affects creatinine metabolic process, in Serum (PMID 29923357)
- [Diethylnitrosamine co-treated with ferric nitrilotriacetate] results in decreased creatinine metabolic process, in Serum (PMID 30098279)
- [[Diethylnitrosamine co-treated with ferric nitrilotriacetate] results in decreased creatinine metabolic process] which results in increased abundance of Creatinine, in Serum (PMID 30098279)
- Hesperidin inhibits the reaction [[Diethylnitrosamine co-treated with ferric nitrilotriacetate] results in decreased creatinine metabolic process], in Serum (PMID 30098279)
- Hesperidin inhibits the reaction [[[Diethylnitrosamine co-treated with ferric nitrilotriacetate] results in decreased creatinine metabolic process] which results in increased abundance of Creatinine], in Serum (PMID 30098279)
- [Phenobarbital co-treated with Diethylnitrosamine] affects creatinine metabolic process, in Serum (PMID 35113675)
- [[Phenobarbital co-treated with Diethylnitrosamine] affects creatinine metabolic process] which results in increased abundance of Creatinine, in Serum (PMID 35113675)
- piperlongumine inhibits the reaction [[[Phenobarbital co-treated with Diethylnitrosamine] affects creatinine metabolic process] which results in increased abundance of Creatinine], in Serum (PMID 35113675)
- Plant Extracts inhibits the reaction [[Diethylnitrosamine co-treated with Carbon Tetrachloride] affects creatinine metabolic process], in Serum (PMID 29923357)
- Silymarin inhibits the reaction [[Diethylnitrosamine co-treated with Carbon Tetrachloride] affects creatinine metabolic process], in Serum (PMID 29923357)
- [Sodium Fluoride results in increased abundance of Fluorides] promotes the reaction [Diethylnitrosamine results in increased creatinine metabolic process], in Serum (PMID 30920066)
- thymoquinone inhibits the reaction [[Diethylnitrosamine co-treated with Carbon Tetrachloride] affects creatinine metabolic process], in Serum (PMID 29923357)
- Diethylnitrosamine results in increased detection of oxidative stress, in Liver (PMID 28804948, 38367245)
- [Diethylnitrosamine results in increased detection of oxidative stress] which results in increased abundance of Malondialdehyde, in Liver (PMID 38367245)
- Methionine promotes the reaction [[Diethylnitrosamine results in increased detection of oxidative stress] which results in increased abundance of Malondialdehyde], in Liver (PMID 38367245)
- Plant Extracts inhibits the reaction [Diethylnitrosamine results in increased detection of oxidative stress], in Liver (PMID 28804948)
- [Sorafenib co-treated with Methionine] promotes the reaction [[Diethylnitrosamine results in increased detection of oxidative stress] which results in increased abundance of Malondialdehyde], in Liver (PMID 38367245)
- Dahuang Zhechong pill inhibits the reaction [Diethylnitrosamine results in increased DNA modification], in Liver (PMID 36731809)
- Diethylnitrosamine results in increased DNA modification, in Liver (PMID 25683344, 36731809)
- Canrenoic Acid promotes the reaction [[Diethylnitrosamine co-treated with Dietary Fats] results in decreased drinking behavior] (PMID 30298849)
- [Diethylnitrosamine co-treated with Dietary Fats] results in decreased drinking behavior (PMID 30298849)
- [Diethylnitrosamine co-treated with Dietary Fats] results in decreased eating behavior (PMID 30298849)
- [bisphenol A co-treated with Diethylnitrosamine] results in decreased establishment of cell polarity, in Lung, Epithelial Cells (PMID 36608567)
- [Diethylhexyl Phthalate co-treated with Diethylnitrosamine] results in decreased establishment of cell polarity, in Lung, Epithelial Cells (PMID 36608567)
- Diethylnitrosamine results in decreased fucose biosynthetic process, in Lung (PMID 30423403)
- Diethylnitrosamine results in increased fucose biosynthetic process, in Serum (PMID 30423403)
- neferine inhibits the reaction [Diethylnitrosamine results in decreased fucose biosynthetic process], in Lung (PMID 30423403)
- neferine inhibits the reaction [Diethylnitrosamine results in increased fucose biosynthetic process], in Serum (PMID 30423403)
- Dahuang Zhechong pill inhibits the reaction [Diethylnitrosamine affects glomerular endothelium fenestra], in Liver (PMID 36731809)
- Diethylnitrosamine affects glomerular endothelium fenestra, in Liver (PMID 36731809)
- Sorafenib inhibits the reaction [Diethylnitrosamine affects glomerular endothelium fenestra], in Liver (PMID 36731809)
- [Diethylnitrosamine co-treated with Dietary Fats] results in decreased glucose homeostasis, in Serum (PMID 30298849)
- [[Diethylnitrosamine co-treated with Dietary Fats] results in decreased glucose homeostasis] which results in increased abundance of Blood Glucose, in Serum (PMID 30298849)
- 1,2,4-triazole analog inhibits the reaction [[Diethylnitrosamine co-treated with Carbon Tetrachloride] results in decreased glutathione biosynthetic process], in Liver (PMID 28693887)
- 3,4,5,4'-tetramethoxystilbene inhibits the reaction [[Diethylnitrosamine co-treated with Phenobarbital] results in decreased glutathione biosynthetic process], in Liver (PMID 27048571)
- [Carbon Tetrachloride co-treated with Diethylnitrosamine] results in decreased glutathione biosynthetic process, in Liver (PMID 28935427)
- [Diethylnitrosamine co-treated with Carbon Tetrachloride] results in decreased glutathione biosynthetic process, in Liver (PMID 28693887, 29923357)
- [Diethylnitrosamine co-treated with Phenobarbital] results in decreased glutathione biosynthetic process, in Liver (PMID 27048571, 28414157)
- Diethylnitrosamine promotes the reaction [[Sodium Fluoride results in increased abundance of Fluorides] which results in decreased glutathione biosynthetic process], in Liver (PMID 30920066)
- Diethylnitrosamine promotes the reaction [[Sodium Fluoride results in increased abundance of Fluorides] which results in decreased glutathione biosynthetic process], in Kidney (PMID 30920066)
- Diethylnitrosamine results in decreased glutathione biosynthetic process, in Liver (PMID 28804948, 30920066)
- Diethylnitrosamine results in decreased glutathione biosynthetic process, in Lung (PMID 30423403)
- Diethylnitrosamine results in decreased glutathione biosynthetic process, in Kidney (PMID 30920066)
- Diethylnitrosamine results in increased glutathione biosynthetic process, in Liver (PMID 31129132)
- Fluorouracil inhibits the reaction [Diethylnitrosamine results in increased glutathione biosynthetic process], in Liver (PMID 31129132)
- Hesperidin inhibits the reaction [[Carbon Tetrachloride co-treated with Diethylnitrosamine] results in decreased glutathione biosynthetic process], in Liver (PMID 28935427)
- myrrh resin analog inhibits the reaction [[Diethylnitrosamine co-treated with Phenobarbital] results in decreased glutathione biosynthetic process], in Serum (PMID 28414157)
- neferine inhibits the reaction [Diethylnitrosamine results in decreased glutathione biosynthetic process], in Lung (PMID 30423403)
- Plant Extracts inhibits the reaction [[Diethylnitrosamine co-treated with Carbon Tetrachloride] results in decreased glutathione biosynthetic process], in Liver (PMID 29923357)
- Plant Extracts inhibits the reaction [[Diethylnitrosamine co-treated with Phenobarbital] results in decreased glutathione biosynthetic process], in Liver (PMID 28414157)
- Plant Extracts inhibits the reaction [Diethylnitrosamine results in decreased glutathione biosynthetic process], in Liver (PMID 28804948)
- [Sodium Fluoride results in increased abundance of Fluorides] promotes the reaction [Diethylnitrosamine results in decreased glutathione biosynthetic process], in Liver (PMID 30920066)
- [Sodium Fluoride results in increased abundance of Fluorides] promotes the reaction [Diethylnitrosamine results in decreased glutathione biosynthetic process], in Kidney (PMID 30920066)
- thymoquinone inhibits the reaction [[Diethylnitrosamine co-treated with Carbon Tetrachloride] results in decreased glutathione biosynthetic process], in Liver (PMID 29923357)
- zolmitriptan inhibits the reaction [Diethylnitrosamine results in increased glutathione biosynthetic process], in Liver (PMID 31129132)
- [Diethylnitrosamine co-treated with Thioacetamide] results in decreased glutathione derivative biosynthetic process, in Liver (PMID 28943392)
- citral inhibits the reaction [[Diethylnitrosamine affects glutathione metabolic process] which results in decreased abundance of Glutathione], in Plasma (PMID 32302048)
- Diethylnitrosamine affects glutathione metabolic process, in Liver (PMID 22393308, 35437842)
- Diethylnitrosamine affects glutathione metabolic process, in Plasma (PMID 32302048)
- [Diethylnitrosamine affects glutathione metabolic process] which results in decreased abundance of Glutathione, in Liver (PMID 35437842)
- [Diethylnitrosamine affects glutathione metabolic process] which results in decreased abundance of Glutathione, in Plasma (PMID 32302048)
- [Diethylnitrosamine co-treated with ferric nitrilotriacetate] results in increased glutathione metabolic process, in Kidney (PMID 30098279)
- [[Diethylnitrosamine co-treated with ferric nitrilotriacetate] results in increased glutathione metabolic process] which results in decreased abundance of Glutathione, in Kidney (PMID 30098279)
- Hesperidin inhibits the reaction [[Diethylnitrosamine co-treated with ferric nitrilotriacetate] results in increased glutathione metabolic process], in Kidney (PMID 30098279)
- Hesperidin inhibits the reaction [[[Diethylnitrosamine co-treated with ferric nitrilotriacetate] results in increased glutathione metabolic process] which results in decreased abundance of Glutathione], in Kidney (PMID 30098279)
- Plant Oils inhibits the reaction [Diethylnitrosamine affects glutathione metabolic process], in Liver (PMID 22393308)
- 3,4,5,4'-tetramethoxystilbene affects the reaction [[Diethylnitrosamine co-treated with Phenobarbital] results in decreased glutathione peroxidase activity], in Liver (PMID 27048571)
- [Carbon Tetrachloride co-treated with Diethylnitrosamine] results in decreased glutathione peroxidase activity, in Liver (PMID 28935427)
- [Diethylnitrosamine co-treated with Carbon Tetrachloride] results in decreased glutathione peroxidase activity, in Liver (PMID 29923357)
- [Diethylnitrosamine co-treated with Phenobarbital] results in decreased glutathione peroxidase activity, in Liver (PMID 27048571, 28414157)
- Diethylnitrosamine promotes the reaction [[Sodium Fluoride results in increased abundance of Fluorides] which results in decreased glutathione peroxidase activity], in Liver (PMID 30920066)
- Diethylnitrosamine promotes the reaction [[Sodium Fluoride results in increased abundance of Fluorides] which results in decreased glutathione peroxidase activity], in Kidney (PMID 30920066)
- Diethylnitrosamine results in decreased glutathione peroxidase activity, in Liver (PMID 28804948, 30920066, 35437842)
- Diethylnitrosamine results in decreased glutathione peroxidase activity, in Lung (PMID 30423403)
- Diethylnitrosamine results in decreased glutathione peroxidase activity, in Kidney (PMID 30920066)
- Diethylnitrosamine results in decreased glutathione peroxidase activity (PMID 30779474)
- Hesperidin inhibits the reaction [[Carbon Tetrachloride co-treated with Diethylnitrosamine] results in decreased glutathione peroxidase activity], in Liver (PMID 28935427)
- Hesperidin inhibits the reaction [Diethylnitrosamine results in decreased glutathione peroxidase activity] (PMID 30779474)
- myrrh resin analog inhibits the reaction [[Diethylnitrosamine co-treated with Phenobarbital] results in decreased glutathione peroxidase activity], in Serum (PMID 28414157)
- neferine inhibits the reaction [Diethylnitrosamine results in decreased glutathione peroxidase activity], in Lung (PMID 30423403)
- Plant Extracts inhibits the reaction [[Diethylnitrosamine co-treated with Carbon Tetrachloride] results in decreased glutathione peroxidase activity], in Liver (PMID 29923357)
- Plant Extracts inhibits the reaction [[Diethylnitrosamine co-treated with Phenobarbital] results in decreased glutathione peroxidase activity], in Liver (PMID 28414157)
- Plant Extracts inhibits the reaction [Diethylnitrosamine results in decreased glutathione peroxidase activity], in Liver (PMID 28804948)
- Silymarin inhibits the reaction [[Diethylnitrosamine co-treated with Carbon Tetrachloride] results in decreased glutathione peroxidase activity], in Liver (PMID 29923357)
- [Sodium Fluoride results in increased abundance of Fluorides] promotes the reaction [Diethylnitrosamine results in decreased glutathione peroxidase activity], in Liver (PMID 30920066)
- [Sodium Fluoride results in increased abundance of Fluorides] promotes the reaction [Diethylnitrosamine results in decreased glutathione peroxidase activity], in Kidney (PMID 30920066)
- thymoquinone inhibits the reaction [[Diethylnitrosamine co-treated with Carbon Tetrachloride] results in decreased glutathione peroxidase activity], in Liver (PMID 29923357)
- thymoquinone inhibits the reaction [Diethylnitrosamine results in decreased glutathione peroxidase activity], in Liver (PMID 35437842)
- [Carbon Tetrachloride co-treated with Diethylnitrosamine] results in decreased glutathione transferase activity, in Liver (PMID 28935427)
- [Diethylnitrosamine co-treated with Carbon Tetrachloride] results in decreased glutathione transferase activity, in Liver (PMID 29923357)
- [Diethylnitrosamine co-treated with Phenobarbital] results in decreased glutathione transferase activity, in Liver (PMID 27048571, 28414157)
- Diethylnitrosamine promotes the reaction [[Sodium Fluoride results in increased abundance of Fluorides] which results in decreased glutathione transferase activity], in Liver (PMID 30920066)
- Diethylnitrosamine results in decreased glutathione transferase activity, in Liver (PMID 30920066)
- Diethylnitrosamine results in decreased glutathione transferase activity, in Serum (PMID 28804948)
- Diethylnitrosamine results in decreased glutathione transferase activity, in Lung (PMID 30423403)
- Diethylnitrosamine results in decreased glutathione transferase activity, in Kidney (PMID 30920066)
- Hesperidin inhibits the reaction [[Carbon Tetrachloride co-treated with Diethylnitrosamine] results in decreased glutathione transferase activity], in Liver (PMID 28935427)
- myrrh resin analog inhibits the reaction [[Diethylnitrosamine co-treated with Phenobarbital] results in decreased glutathione transferase activity], in Serum (PMID 28414157)
- neferine inhibits the reaction [Diethylnitrosamine results in decreased glutathione transferase activity], in Lung (PMID 30423403)
- Plant Extracts inhibits the reaction [[Diethylnitrosamine co-treated with Carbon Tetrachloride] results in decreased glutathione transferase activity], in Liver (PMID 29923357)
- Plant Extracts inhibits the reaction [[Diethylnitrosamine co-treated with Phenobarbital] results in decreased glutathione transferase activity], in Liver (PMID 28414157)
- Plant Extracts inhibits the reaction [Diethylnitrosamine results in decreased glutathione transferase activity], in Liver (PMID 28804948)
- Silymarin inhibits the reaction [[Diethylnitrosamine co-treated with Carbon Tetrachloride] results in decreased glutathione transferase activity], in Liver (PMID 29923357)
- [Sodium Fluoride results in increased abundance of Fluorides] promotes the reaction [Diethylnitrosamine results in decreased glutathione transferase activity], in Liver (PMID 30920066)
- [Sodium Fluoride results in increased abundance of Fluorides] promotes the reaction [Diethylnitrosamine results in decreased glutathione transferase activity], in Kidney (PMID 30920066)
- thymoquinone inhibits the reaction [[Diethylnitrosamine co-treated with Carbon Tetrachloride] results in decreased glutathione transferase activity], in Liver (PMID 29923357)
- Diethylnitrosamine results in decreased glycoprotein biosynthetic process, in Lung (PMID 30423403)
- Diethylnitrosamine results in increased glycoprotein biosynthetic process, in Serum (PMID 30423403)
- neferine inhibits the reaction [Diethylnitrosamine results in decreased glycoprotein biosynthetic process], in Lung (PMID 30423403)
- neferine inhibits the reaction [Diethylnitrosamine results in increased glycoprotein biosynthetic process], in Serum (PMID 30423403)
- [Phenobarbital co-treated with Diethylnitrosamine] affects heme metabolic process, in Liver (PMID 35113675)
- [[Phenobarbital co-treated with Diethylnitrosamine] affects heme metabolic process] which results in increased abundance of Bilirubin, in Liver (PMID 35113675)
- piperlongumine inhibits the reaction [[[Phenobarbital co-treated with Diethylnitrosamine] affects heme metabolic process] which results in increased abundance of Bilirubin], in Liver (PMID 35113675)
- Diethylnitrosamine results in decreased hexose biosynthetic process, in Lung (PMID 30423403)
- Diethylnitrosamine results in increased hexose biosynthetic process, in Serum (PMID 30423403)
- neferine inhibits the reaction [Diethylnitrosamine results in decreased hexose biosynthetic process], in Lung (PMID 30423403)
- neferine inhibits the reaction [Diethylnitrosamine results in increased hexose biosynthetic process], in Serum (PMID 30423403)
- Diethylnitrosamine results in increased histone H3-K27 trimethylation, in Liver (PMID 38367245)
- [Sorafenib co-treated with Methionine] inhibits the reaction [Diethylnitrosamine results in increased histone H3-K27 trimethylation], in Liver (PMID 38367245)
- Diethylnitrosamine results in decreased histone H3-K36 dimethylation, in Liver (PMID 38367245)
- Methionine inhibits the reaction [Sorafenib promotes the reaction [Diethylnitrosamine results in decreased histone H3-K36 dimethylation]], in Liver (PMID 38367245)
- Methionine promotes the reaction [Diethylnitrosamine results in decreased histone H3-K36 dimethylation], in Liver (PMID 38367245)
- Sorafenib inhibits the reaction [Methionine promotes the reaction [Diethylnitrosamine results in decreased histone H3-K36 dimethylation]], in Liver (PMID 38367245)
- Sorafenib promotes the reaction [Diethylnitrosamine results in decreased histone H3-K36 dimethylation], in Liver (PMID 38367245)
- Diethylnitrosamine results in decreased histone H3-K36 trimethylation, in Liver (PMID 38367245)
- [Methionine co-treated with Sorafenib] inhibits the reaction [Diethylnitrosamine results in decreased histone H3-K36 trimethylation], in Liver (PMID 38367245)
- Diethylnitrosamine results in increased inflammatory response, in Liver (PMID 35437842)
- thymoquinone inhibits the reaction [Diethylnitrosamine results in increased inflammatory response], in Liver (PMID 35437842)
- Diethylnitrosamine promotes the reaction [[Sodium Fluoride results in increased abundance of Fluorides] which results in increased lactate dehydrogenase activity], in Serum (PMID 30920066)
- Diethylnitrosamine results in increased lactate dehydrogenase activity, in Serum (PMID 30920066)
- citral inhibits the reaction [[Diethylnitrosamine affects L-ascorbic acid metabolic process] which results in decreased abundance of Ascorbic Acid], in Plasma (PMID 32302048)
- Diethylnitrosamine affects L-ascorbic acid metabolic process, in Plasma (PMID 32302048)
- [Diethylnitrosamine affects L-ascorbic acid metabolic process] which results in decreased abundance of Ascorbic Acid, in Plasma (PMID 32302048)
- 1,2,4-triazole analog inhibits the reaction [[Diethylnitrosamine co-treated with Carbon Tetrachloride] results in increased L-aspartate:2-oxoglutarate aminotransferase activity], in Serum (PMID 28693887)
- [Diethylnitrosamine co-treated with Carbon Tetrachloride] results in increased L-aspartate:2-oxoglutarate aminotransferase activity, in Serum (PMID 28693887, 29923357)
- [Diethylnitrosamine co-treated with Phenobarbital] results in increased L-aspartate:2-oxoglutarate aminotransferase activity, in Serum (PMID 28414157)
- Diethylnitrosamine promotes the reaction [[Sodium Fluoride results in increased abundance of Fluorides] which results in increased L-aspartate:2-oxoglutarate aminotransferase activity], in Serum (PMID 30920066)
- Diethylnitrosamine results in increased L-aspartate:2-oxoglutarate aminotransferase activity, in Serum (PMID 28804948, 30779474, 30920066)
- [Methionine co-treated with Sorafenib] inhibits the reaction [Diethylnitrosamine results in increased L-aspartate:2-oxoglutarate aminotransferase activity], in Serum (PMID 38367245)
- myrrh resin analog inhibits the reaction [[Diethylnitrosamine co-treated with Phenobarbital] results in increased L-aspartate:2-oxoglutarate aminotransferase activity], in Serum (PMID 28414157)
- Plant Extracts inhibits the reaction [[Diethylnitrosamine co-treated with Carbon Tetrachloride] results in decreased L-aspartate:2-oxoglutarate aminotransferase activity], in Serum (PMID 29923357)
- Plant Extracts inhibits the reaction [[Diethylnitrosamine co-treated with Phenobarbital] results in increased L-aspartate:2-oxoglutarate aminotransferase activity], in Serum (PMID 28414157)
- Plant Extracts inhibits the reaction [Diethylnitrosamine results in increased L-aspartate:2-oxoglutarate aminotransferase activity], in Serum (PMID 28804948)
- Silymarin inhibits the reaction [[Diethylnitrosamine co-treated with Carbon Tetrachloride] results in decreased L-aspartate:2-oxoglutarate aminotransferase activity], in Serum (PMID 29923357)
- [Sodium Fluoride results in increased abundance of Fluorides] promotes the reaction [Diethylnitrosamine results in increased L-aspartate:2-oxoglutarate aminotransferase activity], in Serum (PMID 30920066)
- thymoquinone inhibits the reaction [[Diethylnitrosamine co-treated with Carbon Tetrachloride] results in decreased L-aspartate:2-oxoglutarate aminotransferase activity], in Serum (PMID 29923357)
- [Diethylnitrosamine co-treated with ferric nitrilotriacetate] results in increased leukocyte chemotaxis involved in inflammatory response, in Kidney (PMID 30098279)
- Hesperidin inhibits the reaction [[Diethylnitrosamine co-treated with ferric nitrilotriacetate] results in increased leukocyte chemotaxis involved in inflammatory response], in Kidney (PMID 30098279)
- 1,2,4-triazole analog inhibits the reaction [[Diethylnitrosamine co-treated with Carbon Tetrachloride] results in increased lipid catabolic process], in Liver (PMID 28693887)
- 3,4,5,4'-tetramethoxystilbene inhibits the reaction [[Diethylnitrosamine co-treated with Phenobarbital] results in increased lipid catabolic process], in Liver (PMID 27048571)
- [Carbon Tetrachloride co-treated with Diethylnitrosamine] results in increased lipid catabolic process, in Liver (PMID 28935427)
- citral inhibits the reaction [[Diethylnitrosamine affects lipid catabolic process] which results in increased abundance of Thiobarbituric Acid Reactive Substances], in Plasma (PMID 32302048)
- Diethylnitrosamine affects lipid catabolic process, in Plasma (PMID 32302048)
- Diethylnitrosamine affects lipid catabolic process, in Liver (PMID 35437842)
- [Diethylnitrosamine affects lipid catabolic process] which results in increased abundance of Malondialdehyde, in Liver (PMID 35437842)
- [Diethylnitrosamine affects lipid catabolic process] which results in increased abundance of Thiobarbituric Acid Reactive Substances, in Plasma (PMID 32302048)
- [Diethylnitrosamine co-treated with Carbon Tetrachloride] results in increased lipid catabolic process, in Liver (PMID 28693887, 29923357)
- [Diethylnitrosamine co-treated with Phenobarbital] results in increased lipid catabolic process, in Liver (PMID 27048571, 28414157)
- Diethylnitrosamine promotes the reaction [[Sodium Fluoride results in increased abundance of Fluorides] which results in increased lipid catabolic process], in Liver (PMID 30920066)
- Diethylnitrosamine promotes the reaction [[Sodium Fluoride results in increased abundance of Fluorides] which results in increased lipid catabolic process], in Kidney (PMID 30920066)
- Diethylnitrosamine results in increased lipid catabolic process, in Liver (PMID 28804948, 30920066)
- Diethylnitrosamine results in increased lipid catabolic process, in Lung (PMID 30423403)
- Diethylnitrosamine results in increased lipid catabolic process, in Kidney (PMID 30920066)
- Diethylnitrosamine results in increased lipid catabolic process (PMID 30779474)
- Hesperidin inhibits the reaction [[Carbon Tetrachloride co-treated with Diethylnitrosamine] results in increased lipid catabolic process], in Liver (PMID 28935427)
- Hesperidin inhibits the reaction [Diethylnitrosamine results in increased lipid catabolic process] (PMID 30779474)
- myrrh resin analog inhibits the reaction [[Diethylnitrosamine co-treated with Phenobarbital] results in increased lipid catabolic process], in Serum (PMID 28414157)
- neferine inhibits the reaction [Diethylnitrosamine results in increased lipid catabolic process], in Lung (PMID 30423403)
- [Phenobarbital co-treated with Diethylnitrosamine] affects lipid catabolic process, in Liver (PMID 35113675)
- [[Phenobarbital co-treated with Diethylnitrosamine] affects lipid catabolic process] which results in increased abundance of Malondialdehyde, in Liver (PMID 35113675)
- piperlongumine inhibits the reaction [[[Phenobarbital co-treated with Diethylnitrosamine] affects lipid catabolic process] which results in increased abundance of Malondialdehyde], in Liver (PMID 35113675)
- Plant Extracts inhibits the reaction [[Diethylnitrosamine co-treated with Carbon Tetrachloride] results in increased lipid catabolic process], in Liver (PMID 29923357)
- Plant Extracts inhibits the reaction [[Diethylnitrosamine co-treated with Phenobarbital] results in increased lipid catabolic process], in Liver (PMID 28414157)
- Plant Extracts inhibits the reaction [Diethylnitrosamine results in increased lipid catabolic process], in Liver (PMID 28804948)
- Silymarin inhibits the reaction [[Diethylnitrosamine co-treated with Carbon Tetrachloride] results in increased lipid catabolic process], in Liver (PMID 29923357)
- [Sodium Fluoride results in increased abundance of Fluorides] promotes the reaction [Diethylnitrosamine results in increased lipid catabolic process], in Liver (PMID 30920066)
- [Sodium Fluoride results in increased abundance of Fluorides] promotes the reaction [Diethylnitrosamine results in increased lipid catabolic process], in Kidney (PMID 30920066)
